CHF 5022
Mus musculus, Comparative Toxicogenomics Database, MeSH C522245

CHF 5022 results in decreased secretion of protein:
- App (PMID 17292621)
